Pathway: sphingolipid metabolism
Organism: Debaryomyces hansenii (strain ATCC 36239 / CBS 767 / BCRC 21394 / JCM 1990 / NBRC 0083 / IGC 2968) (Yeast) (Torulaspora hansenii)

Class: Lipid metabolism

Member: 3-ketodihydrosphingosine reductase TSC10, gene TSC10 (DEHA2E04576g), UniProt Q6BQK1, EC 1.1.1.102
  3-oxosphinganine + NADPH + H(+) => sphinganine + NADP(+) [RHEA:22640]
  Location: Endoplasmic reticulum membrane; Single-pass membrane protein
